Drug: Coptis rhizome, senna leaf, rhubarb, magnesium oxide and magnesium sulfate hydrate
KEGG drug D08711
Also called: Cetilo (TN)

Properties
  Component: Coptis rhizome, Senna leaf, Rhubarb, Magnesium oxide, Magnesium sulfate hydrate

Efficacy
  Laxative

Classification
  Therapeutic category of drugs in Japan > 2  Agents affecting individual organs > 23  Digestive organ agents > 235  Purgatives, clysters > 2359  Others

Comment
  Therapeutic category: 2359
  Product: D08711<JP>

Cross-references
  PubChem: 96025394
